NAV2 (neuron navigator 2)
Signalling relations curated in SPIKE. Organism: Homo sapiens.

Upstream: CREB1 activates (+) NAV2 by transcription regulation. CREB1 TF target genes [Sherman 2010, PMID 20864035]
Interacts with: APC (Y2H) [PMID 20936779]; ING5 (IP) [PMID 16189514]; PIAS2 (IP) [PMID 16189514]